A KEGG ortholog group

[Pathways]
- Two-component system (map02020)

[Functional classification]
- KEGG Orthology (KO) > Brite Hierarchies > Protein families: metabolism > Protein kinases
- KEGG Orthology (KO) > Brite Hierarchies > Protein families: signaling and cellular processes > Two-component system
- Enzymes > 2. Transferases > 2.7  Transferring phosphorus-containing groups > 2.7.13  Protein-histidine kinases > 2.7.13.3  histidine kinase
- Protein kinases > Histidine kinases > Other
- Two-component system > Other families > SLN1-YPD1-SSK1/SKN7 (osmosensing)

This ortholog is osomolarity two-component system, sensor histidine kinase NIK1.
KEGG ortholog K19691
Symbol: NIK1, TCSC
EC: 2.7.13.3

[Cross-references]
- COG: COG0642 COG0745 COG0784 COG0840
- GO: 0000155

[References]
- Yamada-Okabe T et al. Roles of three histidine kinase genes in hyphal development and virulence of the pathogenic fungus Candida albicans. J Bacteriol 181:7243-7 (1999) doi:10.1128/JB.181.23.7243-7247.1999
- Grice CM et al. Receptor-mediated signaling in Aspergillus fumigatus. Front Microbiol 4:26 (2013) doi:10.3389/fmicb.2013.00026
- Bahn YS et al. Sensing the environment: lessons from fungi. Nat Rev Microbiol 5:57-69 (2007) doi:10.1038/nrmicro1578
